Trenbolone Acetate
Rattus norvegicus, Comparative Toxicogenomics Database, MeSH D014204

Trenbolone Acetate analog affects the expression of protein modified form:
- App (PMID 25461682)

Trenbolone Acetate analog results in increased expression of protein modified form:
- App (PMID 25461682)

Trenbolone Acetate binds to protein:
- Ar (PMID 14565775)

Trenbolone Acetate analog results in increased activity of protein:
- Casp3 (PMID 25461682)

Trenbolone Acetate results in increased expression of mRNA:
- Odc1 (PMID 17688994)

Trenbolone Acetate analog results in decreased expression of protein:
- Psen1 (PMID 25461682)

Interactions in context:
- Dihydrotestosterone promotes the reaction [Trenbolone Acetate analog results in increased expression of APP protein modified form] (PMID 25461682)
- Flutamide inhibits the reaction [Trenbolone Acetate analog results in increased expression of APP protein modified form] (PMID 25461682)
- Fulvestrant inhibits the reaction [Trenbolone Acetate analog results in increased expression of APP protein modified form] (PMID 25461682)
- trilostane inhibits the reaction [Dihydrotestosterone promotes the reaction [Trenbolone Acetate analog results in increased expression of APP protein modified form]] (PMID 25461682)
- Dihydrotestosterone promotes the reaction [Trenbolone Acetate analog results in increased activity of CASP3 protein] (PMID 25461682)
- Flutamide promotes the reaction [Trenbolone Acetate analog results in increased activity of CASP3 protein] (PMID 25461682)
- Fulvestrant affects the reaction [Trenbolone Acetate analog results in increased activity of CASP3 protein] (PMID 25461682)
- Testosterone promotes the reaction [Trenbolone Acetate analog results in increased activity of CASP3 protein] (PMID 25461682)
- trilostane inhibits the reaction [Dihydrotestosterone promotes the reaction [Trenbolone Acetate analog results in increased activity of CASP3 protein]] (PMID 25461682)
- Flutamide inhibits the reaction [Trenbolone Acetate analog results in decreased expression of PSEN1 protein] (PMID 25461682)
- Fulvestrant inhibits the reaction [Trenbolone Acetate analog results in decreased expression of PSEN1 protein] (PMID 25461682)
- Testosterone affects the reaction [Trenbolone Acetate analog results in decreased expression of PSEN1 protein] (PMID 25461682)
- Trenbolone Acetate analog inhibits the reaction [Dihydrotestosterone results in increased expression of PSEN1 protein] (PMID 25461682)
- trilostane inhibits the reaction [Trenbolone Acetate analog inhibits the reaction [Dihydrotestosterone results in increased expression of PSEN1 protein]] (PMID 25461682)

Effects on cell and tissue processes:
- Trenbolone Acetate analog results in increased apoptotic process, in Hippocampus, Neurons, Cells, Cultured (PMID 25461682)
- Trenbolone Acetate analog results in decreased cell population proliferation, in Hippocampus, Neurons, Cells, Cultured (PMID 25461682)
- Trenbolone Acetate analog affects regulation of mitochondrial membrane potential, in Hippocampus, Neurons, Cells, Cultured (PMID 25461682)
